Curated chemical-gene interactions, Comparative Toxicogenomics Database
Organism: Rattus norvegicus

The compound results in increased expression of mRNA:
- Nr0b2, Nr1h4, Ppara, Pparg (PMID 15980055)
- Cyp3a23-3a1, Vdr (PMID 20006981)
- Abcb11 (PMID 27743861)
- Abcc3 (PMID 20888898)
- Bax (PMID 17881359)
- Fgf19 (PMID 29222744)

The compound results in decreased expression of mRNA:
- Slc10a1, SLCO1A2 (PMID 27743861)
- Col1a1 (PMID 15980055)
- Cyp27a1 (PMID 7832767)
- Edn1 (PMID 16357303)

The compound results in decreased activity of protein:
- Cyp2a1, Cyp2c11, Cyp3a2 (PMID 8889968)
- Hmgcr (PMID 6832710)

The compound results in increased expression of protein:
- Abcb11 (PMID 27743861)
- Fgf19 (PMID 20835427)

The compound affects the expression of mRNA:
- Abcc2 (PMID 20888898)

The compound binds to protein:
- Nr1h4 (PMID 19562681)

Interactions in context:
- the compound inhibits the reaction [Ethinyl Estradiol results in decreased expression of ABCB11 mRNA] (PMID 27743861)
- N-(2-(4-bromocinnamylamino)ethyl)-5-isoquinolinesulfonamide inhibits the reaction [the compound inhibits the reaction [Ethinyl Estradiol results in decreased expression of ABCB11 mRNA]] (PMID 27743861)
- [the compound co-treated with Ketoconazole] results in increased expression of ABCB4 mRNA (PMID 30985903)
- ABCC2 protein affects the reaction [verlukast results in decreased secretion of the compound] (PMID 21262925)
- the compound inhibits the reaction [Ethinyl Estradiol results in decreased expression of ABCC2 mRNA] (PMID 27743861)
- N-(2-(4-bromocinnamylamino)ethyl)-5-isoquinolinesulfonamide inhibits the reaction [the compound inhibits the reaction [Ethinyl Estradiol results in decreased expression of ABCC2 mRNA]] (PMID 27743861)
- the compound inhibits the reaction [Calcitriol results in increased expression of CYP3A2 mRNA] (PMID 20006981)
- [CYP3A23-3A1 gene mutant form co-treated with CYP3A2 gene mutant form] results in increased abundance of the compound (PMID 34461081)
- the compound inhibits the reaction [Calcitriol results in increased expression of CYP3A23-3A1 mRNA] (PMID 20006981)
- the compound inhibits the reaction [Lithocholic Acid results in increased expression of CYP3A23-3A1 mRNA] (PMID 20006981)
- [the compound co-treated with Ketoconazole] results in decreased expression of CYP7A1 mRNA (PMID 30985903)
- [the compound results in increased expression of FGF19 protein] which results in decreased expression of CYP7A1 protein (PMID 20835427)
- the compound inhibits the reaction [Ethinyl Estradiol results in increased activity of GPT protein] (PMID 27743861)
- the compound binds to and results in decreased activity of GSTA4 protein (PMID 3954743)
- the compound binds to and results in decreased activity of GSTM1 protein (PMID 3954743)
- the compound binds to and results in decreased activity of GSTM2 protein (PMID 3954743)
- the compound inhibits the reaction [[Lipopolysaccharides co-treated with IFNG protein] results in increased abundance of Nitric Oxide] (PMID 12620498)
- [the compound binds to NR1H4 protein] which results in increased expression of NR0B2 mRNA (PMID 19562681)
- [the compound binds to NR1H4 protein] which results in increased expression of SLC51A mRNA (PMID 19562681)
- [the compound binds to NR1H4 protein] which results in increased expression of SLC51B mRNA (PMID 19562681)
- the compound inhibits the reaction [Ethinyl Estradiol results in decreased expression of NR1H4 mRNA] (PMID 27743861)
- the compound inhibits the reaction [Ethinyl Estradiol results in decreased expression of NR1H4 protein] (PMID 27743861)
- N-(2-(4-bromocinnamylamino)ethyl)-5-isoquinolinesulfonamide inhibits the reaction [the compound inhibits the reaction [Ethinyl Estradiol results in decreased expression of NR1H4 mRNA]] (PMID 27743861)
- [the compound co-treated with Ketoconazole] results in decreased expression of SLC10A1 mRNA (PMID 30985903)
- the compound inhibits the reaction [Ethinyl Estradiol results in decreased expression of SLC10A1 mRNA] (PMID 27743861)
- N-(2-(4-bromocinnamylamino)ethyl)-5-isoquinolinesulfonamide inhibits the reaction [the compound inhibits the reaction [Ethinyl Estradiol results in decreased expression of SLC10A1 mRNA]] (PMID 27743861)
- the compound inhibits the reaction [Ethinyl Estradiol results in decreased expression of SLCO1A2 mRNA] (PMID 27743861)
- bisindolylmaleimide I inhibits the reaction [the compound results in increased expression of VDR mRNA] (PMID 20006981)
- the compound promotes the reaction [Calcitriol results in increased expression of VDR mRNA] (PMID 20006981)

Effects on cell and tissue processes:
- the compound results in increased activation of protein kinase A activity, in Hepatocytes, Cells, Cultured (PMID 27743861)
- Ethinyl Estradiol inhibits the reaction [the compound results in increased activation of protein kinase A activity], in Hepatocytes, Cells, Cultured (PMID 27743861)
- the compound inhibits the reaction [Ethinyl Estradiol results in increased alkaline phosphatase activity], in Serum (PMID 27743861)
- the compound promotes the reaction [Bilirubin results in increased apoptotic process], in Astrocytes, Cells, Cultured (PMID 11322201)
- the compound results in increased arachidonic acid metabolic process, in Colon, Intestinal Mucosa (PMID 6438153)
- [the compound results in increased arachidonic acid metabolic process] which results in increased secretion of Arachidonic Acid, in Colon, Intestinal Mucosa (PMID 6438153)
- [[2,3,5,4'-tetrahydroxystilbene-2-O-beta-D-glucopyranoside co-treated with Emodin] affects bile acid metabolic process] which results in increased abundance of the compound, in Liver (PMID 35753641)
- [Cholic Acid affects bile acid metabolic process] which results in decreased abundance of the compound, in Jejunum, Gastrointestinal Contents (PMID 35584729)
- [Cholic Acid affects bile acid metabolic process] which results in decreased abundance of the compound, in Ileum, Gastrointestinal Contents (PMID 35584729)
- [Dietary Fats affects bile acid metabolic process] which results in increased abundance of the compound, in Serum (PMID 33383043)
- Diosgenin promotes the reaction [[Dietary Fats affects bile acid metabolic process] which results in increased abundance of the compound], in Serum (PMID 33383043)
- [Isoniazid results in increased bile acid metabolic process] which results in increased abundance of the compound, in Liver (PMID 32673658)
- [Isoniazid results in increased bile acid metabolic process] which results in increased abundance of the compound, in Serum (PMID 32673658)
- obeticholic acid inhibits the reaction [[Isoniazid results in increased bile acid metabolic process] which results in increased abundance of the compound], in Serum (PMID 32673658)
- [Saccharin affects bile acid metabolic process] which results in decreased abundance of the compound, in Plasma (PMID 35588986)
- Simvastatin promotes the reaction [[Dietary Fats affects bile acid metabolic process] which results in increased abundance of the compound], in Serum (PMID 33383043)
- [Tobramycin affects bile acid metabolic process] which results in increased metabolism of the compound, in Feces (PMID 36074177)
- [Troglitazone results in decreased bile acid secretion] which results in increased abundance of the compound, in Serum (PMID 29146462)
- [Acetaminophen affects lipid metabolic process] which results in decreased abundance of the compound, in Plasma (PMID 32479839)
- [bromobenzene affects lipid metabolic process] which results in decreased abundance of the compound, in Plasma (PMID 32479839)
- the compound results in increased lipoxygenase pathway, in Colon, Intestinal Mucosa (PMID 6438153)
- [the compound results in increased lipoxygenase pathway] which results in increased abundance of 12-Hydroxy-5,8,10,14-eicosatetraenoic Acid, in Colon, Intestinal Mucosa (PMID 6438153)
- phenidone inhibits the reaction [the compound results in increased lipoxygenase pathway], in Colon, Intestinal Mucosa (PMID 6438153)
- phenidone inhibits the reaction [[the compound results in increased lipoxygenase pathway] which results in increased abundance of 12-Hydroxy-5,8,10,14-eicosatetraenoic Acid], in Colon, Intestinal Mucosa (PMID 6438153)
- [Aflatoxin B1 results in increased negative regulation of bile acid biosynthetic process] which results in decreased abundance of the compound, in Intestines, Feces (PMID 34358323)
- the compound results in increased ornithine catabolic process, by decarboxylation, in Colon, Intestinal Mucosa (PMID 6438153)
- phenidone inhibits the reaction [the compound results in increased ornithine catabolic process, by decarboxylation], in Colon, Intestinal Mucosa (PMID 6438153)
- [Caffeine affects regulation of metabolic process] which results in decreased abundance of the compound, in Serum (PMID 31568846)
- [Soot affects regulation of metabolic process] which results in increased abundance of the compound, in Serum (PMID 31437482)

Compound: Chenodeoxycholic Acid (MeSH D002635)
